β-alanine degradation II

Organisms with evidence: Pseudomonas fluorescens
Source: MetaCyc

Reaction steps:
1. pyruvate + β-alanine <=> L-alanine + 3-oxopropanoate (EC 2.6.1.18; 2.6.1.18-RXN)
   enzyme: β-alanine transaminase, gene not recorded; cofactors: pyridoxal 5'-phosphate; inhibited by p-chloromercuribenzoate
   enzyme: β-alanine aminotransferase, gene not recorded
2. 3-oxopropanoate + coenzyme A + NAD+ => acetyl-CoA + CO2 + NADH (EC 1.2.1.18; RXN-2902)
   enzyme: malonate semialdehyde dehydrogenase [Candida albicans SC5314], encoded by ALD6 (A0A1D8PM94)
   enzyme: malonate semialdehyde dehydrogenase, gene not recorded (protein malonate-semialdehyde dehydrogenase); inhibited by NADH (competitive)
   enzyme: malonate-semialdehyde dehydrogenase, gene not recorded
   enzyme: malonate-semialdehyde dehydrogenase [Bacillus subtilis], encoded by mmsA (BSU39760)
   enzyme: malonate semialdehyde dehydrogenase, gene not recorded; cofactors: NADP+, NAD+

Genes (2): ALD6, mmsA

Identifier: PWY-1781
Synonyms: β-alanine degradation II
Pathway class: β-Alanine Degradation
Expected taxonomic range: Pseudomonadota
Key reactions: beta-alanine transaminase
References: PMID 6767707, 13712439, 5489438, 5762452

Summary:
β-Alanine is a naturally occurring β-amino acid found in animals, plants [PMID 5762452], and microorganisms. It differs from L-alanine (an α-amino acid) in the position of the amino group on the β carbon, rather than the α carbon. In the pathway shown here, β-alanine is converted to malonate semialdehyde by transamination of pyruvate to L-alanine, in a pyruvate-dependent reaction. α-Ketoglutarate (2-oxoglutarate) cannot be substituted for pyruvate [PMID 13712439]. Malonate semialdehyde is then converted to acetyl-CoA and CO2 in an oxidative decarboxylation step. Both of the enzymes have been purified and characterized [PMID 13712439] and their reactions have been established as the route of β-alanine degradation in this organism [PMID 13712439]. These authors demonstrated stoichiometric quantities of malonate semialdehyde and L-alanine formed from β-alanine and pyruvate; and acetyl-CoA and CO2 formed from malonate semialdehyde and CoA.

In the malonate-semialdehyde dehydrogenase reaction, the authors noted that this enzyme simultaneously catalyzes the dehydrogenation and decarboxylation of malonate semialdehyde to a thioester CoA derivative. However, their data ruled out acetaldehyde and malonyl-CoA as free intermediates, as well as the participation of a malonyl semialdehyde-CoA intermediate [PMID 13712439]. Therefore, intermediates in this reaction are hypothetical. The formation of CO2 was demonstrated using β-alanine-1-C14. Radioactive CO2 was formed from the carbonyl carbon of malonate semialdehyde [PMID 13712439]. Using the same strain of P. fluorescens, β-alanine degradation was shown to be an inducible pathway when P. fluorescens was grown with β-alanine as a sole carbon and nitrogen source. The two reactions were identified as EC 2.6.1.18 and EC 1.2.1.18 [PMID 5489438].

Unlike L-alanine, β-alanine is not incorporated into proteins. In microorganisms and plants, β-alanine is used in the biosynthesis of the vitamin pantothenate which is then used for coenzyme A and acyl carrier protein biosynthesis. Animals lack this pathway and must obtain the vitamin in their diet. In microorganisms, β-alanine is generally synthesized by decarboxylation of L-aspartate [PMID 6767707].

It should be noted that the strain of P. fluorescens in which this β-alanine degradation pathway was extensively studied [PMID 13712439] has been classified as P. putida by the American Type Culture Collection (ATCC) under deposit number 11250.

A mammalian pathway for β-alanine degradation in rat liver is described in MetaCyc pathway β-alanine degradation I.
